AMP-polyphosphate phosphotransferase
EC 2.7.4.33
Class: Transferases > Transferring phosphorus-containing groups > Phosphotransferases with a phosphate group as acceptor
Systematic name: ADP:polyphosphate phosphotransferase
Also called: PA3455 (locus name); PPK2D; PAP

## Reaction
- ADP + (phosphate)n = AMP + (phosphate)n+1

## Reactions in KEGG
- ADP + Polyphosphate <=> AMP + Polyphosphate (R12633)

## Substrates
- ADP; (phosphate)n

## Products
- AMP; (phosphate)n+1

## Comment
- The enzyme, characterized from the bacteria Acinetobacter johnsonii and Pseudomonas aeruginosa, transfers a phosphate group from polyphosphates to nucleotide monophosphates. The highest activity is achieved with AMP, but the enzyme can also phosphorylate GMP, dAMP, dGMP, IMP, and XMP. The reverse reactions were not detected.

## Orthologs
- AMP-polyphosphate phosphotransferase (ppk2, pap, K23753)

## History
- EC 2.7.4.33 created 2020

## References
- Bonting CF et al. Properties of polyphosphate: AMP phosphotransferase of Acinetobacter strain 210A. J Bacteriol 173:6484-8 (1991) PMID:1655714
- Shiba T et al. Polyphosphate:AMP phosphotransferase as a polyphosphate-dependent nucleoside monophosphate kinase in Acinetobacter johnsonii 210A. J Bacteriol 187:1859-65 (2005) PMID:15716459
- Nocek B et al. Polyphosphate-dependent synthesis of ATP and ADP by the family-2 polyphosphate kinases in bacteria. Proc Natl Acad Sci U S A 105:17730-5 (2008) PMID:19001261
